3-methyladenine
Oryctolagus cuniculus, Comparative Toxicogenomics Database, MeSH C025946

Effects on cell and tissue processes:
- 3-methyladenine inhibits the reaction [Azithromycin results in increased autophagy], in Trachea, Myocytes, Smooth Muscle (PMID 19386688)
- 3-methyladenine inhibits the reaction [Azithromycin results in decreased cell population proliferation], in Trachea, Myocytes, Smooth Muscle (PMID 19386688)
